ModelSEED biochemistry: reactions without an EC number (Orphan)

73 reactions.

UTP:1-phospho-alpha-D-glucuronate uridylyltransferase (rxn01006): UTP + D-Glucuronate 1-phosphate <=> PPi + UDPglucuronate
(2R,3S)-2,3-dimethylmalate hydro-lyase (dimethylmaleate-forming) (rxn02203): (2R,3S)-2,3-Dimethylmalate <=> H2O + Dimethylmaleic acid
(S,S)-Butane-2,3-diol:NAD+ oxidoreductase (rxn02632): NAD + (S,S)-2,3-Butanediol <=> NADH + H+ + (S)-Acetoin
Oxoarginine decarboxylase (rxn02817): CO2 + 4-Guanidinobutanal <=> H+ + 2-Oxoarginine
ATP:5-dehydro-2-deoxy-D-gluconate 6-phosphotransferase (rxn03932): ATP + DKH <=> ADP + H+ + DKHP
3-hydroxy-1H-quinolin-4-one 2,4-dioxygenase (CO-forming) (rxn03985): O2 + 3-Hydroxy-1H-quinolin-4-one <=> CO + Formylanthranilate
3-hydroxy-2-methyl-1H-quinolin-4-one 2,4-dioxygenase (CO-forming) (rxn03986): O2 + 3-Hydroxy-2-methyl-1H-quinolin-4-one <=> CO + N-Acetylanthranilate
rxn04286 (rxn04286): dTDP-4-oxo-6-deoxy-D-glucose <=> dTDP-3-oxo-6-deoxy-D-glucose
rxn04289 (rxn04289): 2 S-Adenosyl-L-methionine + dTDP-3-amino-3,4,6-trideoxy-D-glucose <=> 2 S-Adenosyl-homocysteine + 2 H+ + dTDP-D-desosamine
trans-cinnamate,NADPH:oxygen oxidoreductase (2-hydroxylating) (rxn04970): NADPH + O2 + H+ + (E)-Cinnamate <=> H2O + NADP + 2-Coumarate
L-Ornithine(L-lysine):2-oxoglutarate omega-aminotransferase (rxn05886): L-Glutamate + 3,4-Dihydro-2H-Pyrrole-2-carboxylate => 2-Oxoglutarate + Ornithine. dG'0 2.6 +/- 0.0 kcal/mol (openTECR); not balanced as written (MI:H:-3/O:-1|CI:-1)
2,3-Dimethylmalate pyruvate-lyase (rxn05988): (2R,3S)-2,3-Dimethylmalate <=> Pyruvate + Propionate
aromatic aldehyde:NAD+ oxidoreductase (rxn06006): H2O + NAD + Aromatic aldehyde <=> NADH + H+ + Aromatic acid. not balanced as written (MI:C:-6/H:-6/R:1|CI:-1)
3-Hydroxy-3-(4-methylpent-3-en-1-yl)-glutaryl-CoA-lyase (rxn06638): 2 H+ + 3-Hydroxy-3-(4-methylpent-3-en-1-yl)glutaryl-CoA <=> Acetate + 7-Methyl-3-oxooctanoyl-CoA. dG'0 0.9 +/- 0.7 kcal/mol (eQuilibrator); not balanced as written (CI:-2)
rxn06844 (rxn06844): Acetyl-CoA + 2-Oxovalerate => CoA + 2-Propylmalate. not balanced as written (MI:H:-1/O:-1|CI:1)
rxn06918 (rxn06918): H2O + NADP + 4-Hydroxy-6-methylpretetramide <=> NADPH + H+ + 4-Dedimethylamino-4-oxo-anhydrotetracycline
rxn07011 (rxn07011): H2O => Galactose. not balanced as written (MI:C:6/H:10/O:5)
formaldehyde dehydrogenase (rxn08460): NAD + hydroxymethylglutathione <=> NADH + H+ + S-Formylglutathione
formaldehyde glutathione ligase (spontaneous) (rxn08463): GSH + Formaldehyde <=> hydroxymethylglutathione
L-methionine-R-sulfoxide reductase (rxn08919): trdrd + L-methionine-R-sulfoxide <=> H2O + L-Methionine + trdox
UDP-glucuronate C-4'' decarboxylase (rxn09351): NAD + UDPglucuronate <=> NADH + CO2 + UDP-4-keto-pyranose
TECA4S (rxn10197): H2O + 30 UDP-glucose + 30 UDP-N-acetyl-D-galactosamine <=> 30 UDP + 60 H+ + 30 UMP + tcam
L-sulfolactate dehydrogenase (NAD+) (rxn10601): NAD + L-sulfolactate <=> NADH + H+ + 3-Sulfopyruvate
L-sulfolactate dehydrogenase (NADP+) (rxn10602): NADP + L-sulfolactate <=> NADPH + H+ + 3-Sulfopyruvate
Trithionate: (acceptor) oxidoreductase (rxn11417): 2 H2O + Trithionate + A <=> 3 Sulfite + AH2. not balanced as written (MI:H:-1/N:-1/O:1/R:-1|CI:-1)
rxn11554 (rxn11554): Pyruvate + H+ + Glycolate <=> H2O + 5-Hydroxy-2,4-dioxopentanoate
rxn11600 (rxn11600): NAD + 2-Dehydro-3-deoxy-D-pentonate <=> NADH + H+ + 5-Hydroxy-2,4-dioxopentanoate
S-Adenosyl-L-methionine:N-benzoyl-4-O-hydroxyanthranilate (rxn11606): S-Adenosyl-L-methionine + N-Benzoyl-4-hydroxyanthranilate <=> S-Adenosyl-homocysteine + H+ + N-Benzoyl-4-methoxyanthranilate
S-adenosyl-L-methionine:6-mercaptopurin S-methyltransferase (rxn11764): S-Adenosyl-L-methionine + Mercaptopurine <=> S-Adenosyl-homocysteine + H+ + 6-Methylmercaptopurine
UDPglucose:indole-3-acetate beta-D-glucosyltransferase (rxn11976): UDP-glucose + Indoleacetate <=> UDP + Indole-3-acetyl-beta-1-D-glucoside
L-Arginine pyruvate transaminase (rxn12670): Pyruvate + L-Arginine <=> L-Alanine + 2-Oxoarginine
3-Hydroxybutyryl-CoA-hydratase (rxn13420): H2O + H+ + Crotonyl-CoA <=> 3-Hydroxybutyryl-CoA
Acyl-CoA-Carboxylase (rxn13423): CO2 + Hexacosanoyl-CoA <=> H+ + carboxy hexacosanoyl-CoA
R-methylmalonate-semialdehyde-dehydrogenase-4 (rxn13496): NAD + CoA + R-Methylmalonate-semialdehyde <=> NADH + CO2 + Propionyl-CoA
5'-deoxyadenosine nuclosidase (rxn13649): H2O + 5'-Deoxyadenosine <=> Adenine + 5-Deoxy-D-ribose
Cyanohydrin ketone-lyase (rxn13959): Cyanohydrin <=> HCN + R-CO-R'
UDPglucose:trans-2-hydroxycinnamate O-beta-D-glucosyltransferase (rxn13978): UDP-glucose + 2-Coumarate <=> UDP + H+ + beta-D-Glucosyl-2-coumarate
(2S)-2-amino-4-deoxychorismate:L-glutamate aminotransferase (rxn13982): L-Glutamate + 2-Amino-2-deoxyisochorismate <=> L-Glutamine + H+ + Chorismate
3-oxo-5alpha-steroid:(acceptor) delta4-oxidoreductase (rxn13992): AH2 + 4-Cholesten-7alpha,12alpha-diol-3-one <=> 7alpha,12alpha-Dihydroxy-5alpha-cholestan-3-one + A. not balanced as written (MI:H:2/N:1/R:1)
7alpha-hydroxycholest-4-en-3-one,NADPH:oxygenoxidoreductase(12alpha-hydroxylating) (rxn14052): NADPH + O2 + H+ + 7alpha-Hydroxycholest-4-en-3-one <=> H2O + NADP + 4-Cholesten-7alpha,12alpha-diol-3-one
Haloacetate halidohydrolase (rxn14067): H2O + Haloacetate <=> Glycolate + HX. not balanced as written (CPDFORMERROR)
UDPglucose:(25S)-5beta-spirostan-3beta-ol3-O-beta-glucosyltransferase (rxn14076): UDP-glucose + Sarsasapogenin <=> UDP + H+ + Asparagoside A
7alpha,12alpha-Dihydroxy-5beta-cholestan-3-one:NADP+delta4-oxidoreductase (rxn14092): NADP + 7alpha,12alpha-Dihydroxy-5beta-cholestan-3-one <=> NADPH + H+ + 4-Cholesten-7alpha,12alpha-diol-3-one
Aromatic alcohol:NAD+ oxidoreductase (rxn14095): NAD + Aromatic primary alcohol <=> NADH + H+ + Aromatic aldehyde
(R)-2-haloacid halidohydrolase (rxn14116): H2O + (R)-2-Haloacid <=> HX + (S)-2-Hydroxyacid. not balanced as written (CPDFORMERROR)
D-Gluconate:(acceptor) 2-oxidoreductase (rxn14117): FAD + GLCN <=> FADH2 + 2-Keto-D-gluconic acid
Acetyl-CoA:arylamine N-acetyltransferase (rxn14131): Acetyl-CoA + Aniline <=> CoA + Acetanilide
raffinose:raffinose 1F-alpha-D-galactosyltransferase (rxn14145): 2 Melitose <=> Sucrose + Lychnose
D-Gluconate:acceptor 2-oxidoreductase (rxn14158): GLCN + A <=> 2-Keto-D-gluconic acid + AH2. not balanced as written (MI:H:-2/N:-1/R:-1)
D-gluconate:NADP+ 2-oxidoreductase (rxn14160): NADP + GLCN <=> NADPH + H+ + 2-Keto-D-gluconic acid
(S)-2-haloacid dehalogenase (configuration-retaining) (rxn14168): H2O + (S)-2-Haloacid <=> HX + (S)-2-Hydroxyacid. not balanced as written (CPDFORMERROR)
L-alanyl-tRNA:UDP-N-acetylmuramoyl-L-alanyl-D-glutamyl-L-lysyl-D-alanyl-D-alanine N6-alanyltransferase (rxn14201): UDPMurAc(oyl-L-Ala-D-gamma-Glu-L-Lys-D-Ala-D-Ala) + L-Alanyl-tRNA <=> H+ + UDP-N-acetylmuramoyl-L-alanyl-D-glutamyl-N6-(L-alanyl)-L-lysyl-D- alanyl-D-alanine + tRNA
1-Haloalkane halidohydrolase (rxn14204): H2O + 1-Haloalkane <=> 1-Alcohol + HX. not balanced as written (CPDFORMERROR)
ATP:deoxynucleoside 5'-phosphotransferase (rxn14218): ATP + 2-Deoxy-D-ribosyl-base <=> ADP + H+ + Deoxynucleoside 5'-phosphate
ATP:2-dehydro-D-gluconate 6-phosphate (rxn14220): ATP + 2-Keto-D-gluconic acid <=> ADP + H+ + 6-Phospho-2-dehydro-D-gluconate
hexadecanal:NADP+ delta2-oxidoreductase (rxn14226): NADP + Hexadecanal <=> NADPH + H+ + Hexadecenal
(S)-2-haloacid halidohydrolase (rxn14230): H2O + (S)-2-Haloacid <=> HX + (R)-2-Hydroxyacid. not balanced as written (CPDFORMERROR)
nucleotide:nucleoside 5'-phosphotransferase (rxn14234): 2-Deoxy-D-ribosyl-base + Nucleotide <=> Deoxynucleoside 5'-phosphate + Nucleoside. not balanced as written (CPDFORMERROR)
3,4-dihydroxy-L-phenylalanine:oxygen 4,5-oxidoreductase(decyclizing) (rxn14235): O2 + L-Dopa <=> 4,5-seco-Dopa
(R)-2-haloacid dehalogenase (configuration-retaining) (rxn14240): H2O + (R)-2-Haloacid <=> HX + (R)-2-Hydroxyacid. not balanced as written (CPDFORMERROR)
2-dehydro-D-gluconate:acceptor 2-oxidoreductase (rxn14252): 2-Keto-D-gluconic acid + A <=> 2,5-diketo-D-gluconate + AH2. not balanced as written (MI:H:-2/N:-1/R:-1)
alcohol:NAD+ oxidoreductase (rxn14272): NAD + Alcohol <=> NADH + H+ + R-CO-R'. not balanced as written (MI:C:1/H:1/R:1)
Aromatic alcohol:NADP+ oxidoreductase (rxn14280): NADP + Aromatic primary alcohol <=> NADPH + H+ + Aromatic aldehyde
Deoxyribonucleotide 3'-phosphohydrolase (rxn14283): H2O + Deoxynucleoside 3'-phosphate <=> Phosphate + 2-Deoxy-D-ribosyl-base
2-dehydro-D-gluconate:NADP+ 2-oxidoreductase (rxn14298): NADP + 2-Keto-D-gluconic acid <=> NADPH + H+ + 2,5-diketo-D-gluconate
S-Adenosyl-L-methionine:thiopurine S-methyltransferase (rxn14313): S-Adenosyl-L-methionine + Thiopurine <=> S-Adenosyl-homocysteine + H+ + 6-Methylmercaptopurine
S-adenosyl-L-methionine:dTDP-3-amino-3,4,6-trideoxy-D-glucoseN-methyltransferase (dTDP-D-desosamine-forming) (rxn14328): 2 S-Adenosyl-L-methionine + dTDP-3-amino-3,4,6-trideoxy-D-glucose <=> 2 S-Adenosyl-homocysteine + 2 H+ + dTDP-alpha-D-desosamine
Secondary-alcohol:oxygen oxidoreductase (rxn14369): O2 + R-CHOH-R' <=> H2O2 + R-CO-R'
Nucleotide:nucleoside 5'-phosphotransferase (rxn14373): Nucleoside 5'-phosphate + 2-Deoxy-D-ribosyl-base <=> Deoxynucleoside 5'-phosphate + Nucleoside
3-(2-Hydroxyphenyl)propanoate:NAD+ oxidoreductase (rxn14383): NAD + Melilotate <=> NADH + H+ + 2-Coumarate
Secondary_alcohol:NAD+ oxidoreductase (rxn14386): NAD + R-CHOH-R' <=> NADH + H+ + R-CO-R'
5-deoxyribose-1-phosphate isomerase (rxn39251): 2 H+ + 5-Deoxyribose-1-phosphate <=> 5-deoxy-D-ribulose 1-phosphate
5-deoxyribulose-1-phosphate aldolase (rxn39252): 5-deoxy-D-ribulose 1-phosphate <=> 2 H+ + Acetaldehyde + Glycerone-phosphate